MNXR194426: reaction in the MetaNetX namespace

Reaction: butyl hexanoate + CoA = hexanoyl-CoA + butan-1-ol
Mass and charge balanced.

The same reaction in each source database:
- Rhea 65404: butan-1-ol + hexanoyl-CoA = butyl hexanoate + CoA
